MNXR206325: reaction in the MetaNetX namespace

Reaction: 1-Palmitoylglycerophosphocholine [side 1] + H(+) [side 2] + ADP [side 2] + phosphate [side 2] = 1-Palmitoylglycerophosphocholine [side 2] + ATP [side 2] + H2O [side 2]
Mass and charge balanced. Transport between compartments.
Compounds:
- 1-Palmitoylglycerophosphocholine (MNXM1107743; keggC:C04102), C24H51NO7P, charge 1, SMILES CCCCCCCCCCCCCCCC(=O)OCC(O)COP(=O)(O)OCC[N+](C)(C)C
- H(+) (MNXM1; mnx:PROTON), H, charge 1, SMILES [H+]
- ADP (MNXM40333; chebi:456216), C10H12N5O10P2, charge -3, SMILES NC1=NC=NC2=C1N=CN2[C@@H]1O[C@H](COP(=O)([O-])OP(=O)([O-])[O-])[C@@H](O)[C@H]1O
- phosphate (MNXM9; chebi:43474), HO4P, charge -2, SMILES [H]OP(=O)([O-])[O-]
- ATP (MNXM3; chebi:30616), C10H12N5O13P3, charge -4, SMILES NC1=NC=NC2=C1N=CN2[C@@H]1O[C@H](COP(=O)([O-])OP(=O)([O-])OP(=O)([O-])[O-])[C@@H](O)[C@H]1O
- H2O (WATER; mnx:WATER), H2O, charge 0, SMILES [H]O[H]

The same reaction in each source database:
- VMH PEPALM_HSASBCt: Water [cytosol] + ATP [cytosol] + 1-Palmitoylglycerophosphocholine [cytosol] => h [cytosol] + ADP [cytosol] + hydrogenphosphate [cytosol] + 1-Palmitoylglycerophosphocholine [extracellular]
